Taz, tafazzin (Rattus norvegicus)
=================================

Lipid-related gene in the LIPID MAPS Proteome Database (LMP013508). Gene ID 363521. UniProt Q4KLG6.

Map Location: chromosome:X
Summary: human homolog may play a role in cardiolipin metabolism [RGD, Feb 2006]
KEGG pathways: Glycerophospholipid metabolism
Reactome pathways: Acyl chain remodeling of CL; Glycerophospholipid biosynthesis; Metabolism; Metabolism of lipids and lipoproteins; Phospholipid metabolism
GO function: 1-acylglycerophosphocholine O-acyltransferase activity (IEA)
GO process: cardiac muscle contraction (IEA); cardiac muscle tissue development (IEA); cardiolipin biosynthetic process (IEA); cristae formation (IEA); hemopoiesis (IEA); mitochondrial ATP synthesis coupled electron transport (IEA); mitochondrial respiratory chain complex I assembly (IEA); skeletal muscle tissue development (IEA)
GO component: cytosol (IEA); membrane (IEA); mitochondrion (IEA); nucleus (IEA)
Domains: Phospholipid/glycerol acyltransferase; Tafazzin